4 hydroxyphenylacetate catabolism in Escherichia coli IAI1
Subsystem of iECIAI1_1343, a genome-scale metabolic model of Escherichia coli IAI1. It holds 9 reactions and 8 genes.
The model file names no subsystems; reactions are grouped by the subsystem or pathway that their identifiers have in BiGG, VMH, KEGG or MetaCyc, so a group may be only a fragment of its pathway.

1. 4 hydroxyphenylacetate 3 monooxygenase nadh, EC 1.14.14.9
   4-Hydroxyphenylacetate + H+ + NADH + O2 -> 3-4-Dihydroxyphenylacetate + H2O + NAD+  (cytosol)
   Genes: hpaC or hpaB

2. 3 4 dihydroxyphenylacetate 2 3 dioxygenase, EC 1.13.11.15
   3-4-Dihydroxyphenylacetate + O2 -> 2-Hydroxy-5-carboxymethylmuconate-Semialdehyde + H+  (cytosol)
   Genes: hpaD

3. 4 carboxy 2 hydroxymuconate 6 semialdehyde dehydrogenase, EC 1.1.1.312, 1.2.1.60
   2-Hydroxy-5-carboxymethylmuconate-Semialdehyde + H2O + NAD+ -> 5-Carboxymethyl-2-hydroxymuconate + 2 H+ + NADH  (cytosol)
   Genes: hpaE

4. 5 carboxymethyl 2 hydroxymuconate delta isomerase, EC 5.3.3.10
   5-Carboxymethyl-2-hydroxymuconate -> 5-Carboxy-2-oxohept-3-enedioate  (cytosol)
   Genes: hpaF

5. 5 carboxy 2 oxohept 3 enedioate decarboxylation
   5-Carboxy-2-oxohept-3-enedioate + H+ -> 2-Hydroxyhepta-2-4-dienedioate + CO2  (cytosol)
   Genes: hpaG

6. 2hh24dd hydratase
   2-Hydroxyhepta-2-4-dienedioate + H2O -> 4-Hydroxy-2-ketopimelate  (cytosol)
   Genes: hpaH

7. 4h2kpi Lyase, EC 4.1.2.52
   4-Hydroxy-2-ketopimelate -> Pyruvate + Succinic semialdehyde  (cytosol)
   Genes: hpaI

8. 4 hydroxyphenylacetate 3 monooxygenase FADH2, EC 1.14.14.9
   4-Hydroxyphenylacetate + FADH2 + O2 -> 3-4-Dihydroxyphenylacetate + FAD + H2O  (cytosol)
   Genes: hpaB

9. FAD reductase, EC 1.5.1.37, 1.5.1.36, 1.5.1.45
   FAD + H+ + NADH -> FADH2 + NAD+  (cytosol)
   Genes: hpaC